Automatic matches of the figure's words to Homo sapiens gene names (unchecked): APC, NRAS, KRAS, SMAD4, DCC, TP53, CTNNB1, BRAF, TGFBR2

Caption: Evolution of CRC. The evolution of CRC involves two pathways. Firstly, the adenoma-carcinoma pathway, characterized by the accumulation of mutations in the WNT, MAPK, PI3K, TGFβ, and p53 signaling pathways, leading to a sequential progression from adenoma to carcinoma. On the other hand, there is the serrated pathway, featuring specific mutations in the KRAS or BRAF genes, resulting in hyperactivation of the MAPK signaling pathway [21,24]. The stages of CRC are determined by the extent of the tumor and the presence of metastases. The TNM staging system assesses cancer, focusing on Tumor (T), which describes the depth of primary tumor growth into the intestinal lining (ranging from T0 to T4b, indicating invasion of other organs or structures). The evaluation of Lymph Nodes (N) and Metastases (M) is combined with T to assign a stage to the cancer, ranging from 0 to IV [12]. Images were created using Biorender.com (accessed on 12 February 2024)
Paper: Biomarker Identification through Proteomics in Colorectal Cancer. Desirée Martín-García, et al. Int J Mol Sci. 2024 Feb;25(4). PMC10888664, F2
Pathway figure: Evolution of CRC
